L-carnitine CoA-transferase (EC 2.8.3.21): catalytic mechanism

The enzymes required for the metabolism of L-carnitine in Escherichia coli is encoded by the cai operon. CaiB, a class III CoA transferase, alongside formyl-CoA transferase. CaiB catalyses the reversible transfer of the CoA group from crotonobetainyl-CoA to L-carnitine.
Reference protein: L-carnitine CoA-transferase, caiB (P31572) of Escherichia coli (strain K12)
Reaction: (R)-carnitine (CHEBI:16347) + gamma-butyrobetainyl-CoA(3-) (CHEBI:61513) => (R)-carnitinyl-CoA(3-) (CHEBI:60932) + 4-(trimethylammonio)butanoate (CHEBI:16244)

Catalytic residues:
- Asp169 (Asp169 in PDB 1xvt chain A, CATH 3.40.50.10540): covalently attached, electrofuge, electrophile, nucleofuge, nucleophile

Mechanism proposal 1 (rating 3 of 3): By analogy with Formyl-CoA transferase, Asp 169 is nucleophilic and attacks the carbonyl carbon of the crotonobetainyl-CoA thioester group. This displaces the coenzyme A thiolate. CoAS- then displaces the coronobetainyl intermediate on Asp169. Carnitine enters the active site and the carboxylate group is nucleophilic and attacks the gamma-carbon of the Asp 169 side chain which displaces the crotonobetaine product and forms a new anhydride intermediate. The CoA thiolate attacks the carbonyl group of the carnitine moiety, displacing and regenerating Asp 169 and forming the carnitine-CoA product.
Step 1. Asp169 performs a nucleophilic attack on the carbonyl carbon on crotonobetainyl-CoA.
Step 2. Thiolate on CoA is nucleophilic and attacks the Asp169 intermediate, producing the (trimethylammonio)butanoate.
Step 3. Carnitine enters the active site to acts as a nucleophile and attack the aspartyl-CoA thioester to form another enzyme-substrate intermediate.
Step 4. CoA thiolate then performs a nucleophilic attack on the carbonyl carbon on aspartyl-carnitine.
Chemical components: enzyme-substrate complex formation, intermediate terminated, overall product formed, bimolecular nucleophilic substitution, enzyme-substrate complex cleavage, intermediate collapse, overall reactant used, intermediate formation, native state of enzyme regenerated
References: Kinetic and Mechanistic Characterization of the Formyl-CoA Transferase from Oxalobacter formigenes (PMID:15213226); Crystal Structure ofEscherichia coliCrotonobetainyl-CoA: Carnitine CoA-Transferase (CaiB) and Its Complexes with CoA and Carnitinyl-CoA† (PMID:15823031); Reinvestigation of the catalytic mechanism of formyl-CoA transferase, a class III CoA-transferase. (PMID:18162462)
